CBFB: innate immunity interactions
Curated in InnateDB. Organism: Homo sapiens.

- CBFB interacts with RUNX1 (physical association). anti tag coimmunoprecipitation, PMID 17431401; affinity chromatography technology, PMID 11742995; affinity chromatography technology, PMID 20195544; affinity chromatography technology, PMID 14729951; affinity chromatography technology, PMID 15331439; affinity chromatography technology, PMID 22498736; anti tag coimmunoprecipitation, epithelial cell, cervical cancer cell line, PMID 24522927